Main pathway for the synthesis and degradation of 2-arachidonoylglycerol
From Fertilisation to Implantation in Mammalian Pregnancy—Modulation of Early Human Reproduction by the Endocannabinoid System. Katerina N. Bambang, et al. Pharmaceuticals (Basel). 2010 Sep;3(9):2910-2929. PMC4034104, Figure 2

Possible Homo sapiens genes, matched automatically to the figure's text: PLCG2, PLCG1, PLCZ1, PLCD4, PLCD3, PLCB3, PLCD1, PLCB2, PLCB4, PLCB1, PLCE1
